Pathway figure: Thiamine metabolism
Paper: Neurological, Psychiatric, and Biochemical Aspects of Thiamine Deficiency in Children and Adults. Shibani Dhir, et al. Front Psychiatry. 2019;10:207. PMC6459027, Figure 1
Automatic matches of the figure's words to Homo sapiens gene names (unchecked): SLC25A19, THTPA, TKT, HACL1, TPK1

Caption: Thiamine metabolism. (A) Chemical structure of thiamine and phosphorylated derivatives. (B) Absorption and cellular uptake of thiamine. Dietary thiamine is mainly in the form of phosphate derivatives and, before absorption, these are converted to free thiamine by intestinal phosphatases. Mammalians utilize THTR1 and THTR2 to transport thiamine. The THTR1 appears to function in the micromolar range, whereas the THTR-2 appears to function in the nanomolar range. Both transporters are expressed in the human small and large intestine, and the expression of THTR1 is higher than that of THTR2, with THTR1 found at both the apical and basolateral membranes of enterocytes (somewhat higher expression at the latter compared to the former domain). Expression of the THTR2 protein was found to be restricted to the apical membrane domain only [see () and references therein]. Free thiamine is converted to TPP by the action of TPK1 in the cytosol and dephosphorylation of TPP to TMP and thiamine by ACPP. At higher concentrations of thiamine, simple passive diffusion takes place [see () and references therein]. From blood, thiamine is taken up by either transporter (THTR1 or THTR2). Both carriers are widely distributed in the body, but the levels differ in different tissues. Once inside the target cells, thiamine is phosphorylated to TPP by TPK1 and to TTP by TDPK. Both TPP and TTP can be dephosphorylated by ACPP and THTPA, respectively. TPP in the cytosol is utilized as a cofactor for TKT, but it is also required as a cofactor in the mitochondrial compartment; hence, the mitochondrial SLC25A19 exists at the inner mitochondrial membrane. TPP must be bound to HACL1 and HACL2 for its transport to the peroxisomes. Abbreviations: ACPP, prostatic acid phosphatase; ADP, adenosine diphosphate; AMP, adenosine monophosphate; ATP, adenosine triphosphate; T, thiamine; TDPK, thiamine diphosphokinase; THTPA, thiamine triphosphatase; THTR, thiamine transporter; TMP, thiamine monophosphate; TPP, thiamine pyrophosphate. (C) Pathways involving TPP-dependent enzymes. In the cytosol, TPP is the cofactor of transketolase (TKT), an enzyme involved in the pentose phosphate pathway (PPP). The PPP produces nicotinamide adenine dinucleotide phosphate (NADPH) and ribose 5-phosphate (R5P), essential for antioxidant defense and fatty acid synthesis, and precursor in the biosynthesis of nucleotides, respectively. In mitochondria, TPP acts as a cofactor for branched-chain α-ketoacid dehydrogenase (BCKDH) complex, pyruvate dehydrogenase (PDH) complex, and α-ketoglutarate dehydrogenase. In peroxisomes, TPP is a cofactor for 2-hydroxyacyl-CoA lyase 1 (HACL1) as part of the fatty acid α-oxidation pathway.
